# Purine regulon

Organism: Lactococcus lactis subsp. lactis Il1403
Source: RegPrecise 3
Regulator type: RNA regulatory element
Size: 2 genes in 1 operons
Method: comparative genomics reconstruction; positions are relative to the first gene's start codon

Regulated operons:
Operon xpt-pbuX
  Element: AGTCTATAATAGAAC... at -208 (score 62.1)
  xpt (L159396): Xanthine phosphoribosyltransferase (EC 2.4.2.22)
  pbuX (L160092): Xanthine/uracil permease

Biological process: Purine metabolism
Effector: Adenine; Guanine
Regulator family: RF00167
Regulog: Purine - Streptococcaceae
